Possible Homo sapiens genes, matched automatically to the figure's text: IGF1, HGF, HMGB1, IGF1R, ANXA2, SRC, MYD88, TLR4, CXCL12, CXCR4, PTEN, UPF1, APC, CTNNB1, SMAD3, SMAD4, SMAD2

Caption: Contribution of CAFs to inflammation-induced EMT in lung cancer CAFs secrete a variety of EMT-inducing factors, including insulin-like growth factor 1 (IGF-1), hepatocyte growth factor (HGF), high mobility group box 1 (HMGB1), CXCL12, TGF-β, and extracellular vesicles (EVs). The IGF-1 and HGF signaling pathways are dependent on annexin A2 (ANXA2) phosphorylation. Autophagy-induced secretion of HMGB1 by CAFs induces EMT via the nuclear factor kappa B (NF-κB) pathway. CXCL12 triggers CXCR4/β-catenin to upregulate EMT-associated genes, among which peroxisome proliferator activated receptor delta (PPARδ) plays a specific role. CAF-derived EVs carry the EMT-TF Snail and miR-210, which induces the PTEN/PI3K/AKT pathway through UPF1 inhibition
Paper: The Nexus of Inflammation-Induced Epithelial-Mesenchymal Transition and Lung Cancer Progression: A Roadmap to Pentacyclic Triterpenoid-Based Therapies. Kirill V. Odarenko, et al. Int J Mol Sci. 2023 Dec;24(24). PMC10743660, F3
Pathway figure: Nexus of Inflammation-Induced Epithelial-Mesenchymal Transition and Lung Cancer Progression: A Roadmap to Pentacyclic Triterpenoid-Based Therapies
